One subsystem of Swainston2016 - Reconstruction of human metabolic network (Recon 2.2) (BioModels MODEL1603150001), a genome-scale metabolic model of Homo sapiens: 83 reactions and 50 genes.

1. Lactosylceramide 4-alpha-galactosyltransferase, EC 2.4.1.228
   beta-D-galactosyl-(1->4)-beta-D-glucosyl-(1<->1)-N-acylsphingosine + UDP-D-galactose(2-) => H+ + trihexosyl ceramide + UDP(3-)  (cytoplasm)
   Genes: A4GALT
   Evidence: PMID 10748143
   Note: EC: 2.4.1.228 NJ

2. Arylsulfatase A, EC 3.1.6.8
   H2O + sulfatide galactocerebroside => H+ + N-acyl-beta-D-galactosylsphingosine + sulfate  (lysosome)
   Genes: ARSA
   Evidence: PMID 2562955

3. Galactocerebrosidase, EC 3.2.1.46
   H2O + N-acyl-beta-D-galactosylsphingosine => N-acylsphingosine + D-galactose  (lysosome)
   Genes: GALC
   Evidence: PMID 7601472

4. N-acylsphingosine amidohydrolase, EC 3.5.1.23
   H2O + N-acylsphingosine => fatty acid anion + sphingosine(1+)  (lysosome)
   Genes: ASAH1
   Evidence: PMID 8955159

5. UDP-GlcNAc:betaGal beta-1,3-N-acetylglucosaminyltransferase 3, Golgi apparatus
   UDP-D-galactose(2-) + D-glucosyl-N-acylsphingosine => beta-D-galactosyl-(1->4)-beta-D-glucosyl-(1<->1)-N-acylsphingosine + H+ + UDP(3-)  (Golgi apparatus)
   Genes: B3GNT3

6. Lactosylceramide 4-alpha-galactosyltransferase, EC 2.4.1.228
   beta-D-galactosyl-(1->4)-beta-D-glucosyl-(1<->1)-N-acylsphingosine + UDP-D-galactose(2-) => H+ + trihexosyl ceramide + UDP(3-)  (Golgi apparatus)
   Genes: A4GALT
   Evidence: PMID 10747952, 10748143
   Note: EC: 2.4.1.228 NJ

7. Beta-1,3-galactosyltransferase 3, EC 2.4.1.79
   trihexosyl ceramide + UDP-N-acetyl-D-galactosamine(2-) => H+ + UDP(3-) + N-acetyl-beta-D-galactosaminyl-(1->3)-alpha-D-galactosyl-(1->4)-beta-D-galactosyl-(1->4)-beta-D-glucosylceramide  (Golgi apparatus)
   Genes: B3GALNT1

8. Beta-1,3-galactosyltransferase 5
   UDP-D-galactose(2-) + N-acetyl-beta-D-galactosaminyl-(1->3)-alpha-D-galactosyl-(1->4)-beta-D-galactosyl-(1->4)-beta-D-glucosylceramide => H+ + UDP(3-) + beta-D-Galp-(1->3)-beta-D-GalpNAc-(1->3)-alpha-D-Galp-(1->4)-beta-D-Galp-(1->4)-beta-D-Glcp-(1<->1')-Cer  (Golgi apparatus)
   Genes: B3GALT5

9. UDP-GlcNAc:betaGal beta-1,3-N-acetylglucosaminyltransferase 3, Golgi apparatus
   UDP-N-acetyl-alpha-D-glucosamine(2-) + beta-D-Galp-(1->3)-beta-D-GalpNAc-(1->3)-alpha-D-Galp-(1->4)-beta-D-Galp-(1->4)-beta-D-Glcp-(1<->1')-Cer => H+ + UDP(3-) + GlcNAc-Gal globoside  (Golgi apparatus)
   Genes: B3GNT3

10. UDP-GlcNAc:betaGal beta-1,3-N-acetylglucosaminyltransferase 3, Golgi apparatus
   UDP-D-galactose(2-) + GlcNAc-Gal globoside => H+ + UDP(3-) + Gal-GlcNAc-Gal globoside  (Golgi apparatus)
   Genes: B3GNT3

11. Galactoside 2-alpha-L-fucosyltransferase 1, EC 2.4.1.69
   beta-D-Galp-(1->3)-beta-D-GalpNAc-(1->3)-alpha-D-Galp-(1->4)-beta-D-Galp-(1->4)-beta-D-Glcp-(1<->1')-Cer + GDP-L-fucose(2-) => H+ + GDP(3-) + fucosyl galactosylgloboside  (Golgi apparatus)
   Genes: FUT1

12. Beta-galactoside alpha-2,3-sialyltransferase, Golgi apparatus, EC 2.4.99.4
   beta-D-Galp-(1->3)-beta-D-GalpNAc-(1->3)-alpha-D-Galp-(1->4)-beta-D-Galp-(1->4)-beta-D-Glcp-(1<->1')-Cer + CMP-N-acetyl-beta-neuraminate(2-) => H+ + CMP(2-) + sialyl galactosylgloboside  (Golgi apparatus)
   Genes: ST3GAL2
   Evidence: PMID 9266697

13. Alpha-N-acetylgalactosaminide alpha-2,6-sialyltransferase 2, EC 2.4.99.7
   CMP-N-acetyl-beta-neuraminate(2-) + sialyl galactosylgloboside => H+ + sialyl (1,3) sialyl (2,6) galactosylgloboside + CMP(2-)  (Golgi apparatus)
   Genes: ST6GALNAC2

14. Alpha-N-acetylgalactosaminide alpha-2,6-sialyltransferase 2, EC 2.4.99.7
   CMP-N-acetyl-beta-neuraminate(2-) + sialyl galactosylgloboside => H+ + sialyl (2,3) sialyl (2,6) galactosylgloboside + CMP(2-)  (Golgi apparatus)
   Genes: ST6GALNAC2

15. Beta-galactoside alpha-2,3-sialyltransferase, EC 2.4.99.8
   CMP-N-acetyl-beta-neuraminate(2-) + sialyl galactosylgloboside => H+ + disialyl galactosylgloboside + CMP(2-)  (Golgi apparatus)
   Genes: ST8SIA1
   Evidence: PMID 9199191

16. UDP-GlcNAc:betaGal beta-1,3-N-acetylglucosaminyltransferase 3, Golgi apparatus
   N-acetyl-D-galactosamine + N-acetyl-beta-D-galactosaminyl-(1->3)-alpha-D-galactosyl-(1->4)-beta-D-galactosyl-(1->4)-beta-D-glucosylceramide => beta GalNAc globoside + H2O  (Golgi apparatus)
   Genes: B3GNT3

17. globoside alpha-1,3-N-acetylgalactosaminyltransferase 1, EC 2.4.1.88
   UDP-N-acetyl-D-galactosamine(2-) + N-acetyl-beta-D-galactosaminyl-(1->3)-alpha-D-galactosyl-(1->4)-beta-D-galactosyl-(1->4)-beta-D-glucosylceramide => H+ + UDP(3-) + alpha GalNAc globoside  (Golgi apparatus)
   Genes: GBGT1
   Evidence: PMID 10506200

18. UDP-GlcNAc:betaGal beta-1,3-N-acetylglucosaminyltransferase 3, Golgi apparatus
   UDP-D-galactose(2-) + trihexosyl ceramide => H+ + UDP(3-) + Gal-Gal-Gal-Glc-Cer  (Golgi apparatus)
   Genes: B3GNT3

19. UDP-GlcNAc:betaGal beta-1,3-N-acetylglucosaminyltransferase 3, Golgi apparatus
   UDP-D-galactose(2-) + Gal-Gal-Gal-Glc-Cer => H+ + UDP(3-) + Gal-Gal-Gal-Gal-Glc-Cer  (Golgi apparatus)
   Genes: B3GNT3

20. UDP-GlcNAc:betaGal beta-1,3-N-acetylglucosaminyltransferase 3, Golgi apparatus
   UDP-D-galactose(2-) + Gal-Gal-Gal-Gal-Glc-Cer => H+ + UDP(3-) + Gal-Gal-Gal-Gal-Gal-Glc-Cer  (Golgi apparatus)
   Genes: B3GNT3

21. Beta-1,4 N-acetylgalactosaminyltransferase, EC 2.4.1.92
   beta-D-galactosyl-(1->4)-beta-D-glucosyl-(1<->1)-N-acylsphingosine + UDP-N-acetyl-D-galactosamine(2-) => H+ + UDP(3-) + GA2  (Golgi apparatus)
   Genes: B4GALNT1
   Evidence: PMID 1601877, 8702839

22. Beta-1,3-galactosyltransferase 4, EC 2.4.1.62
   UDP-D-galactose(2-) + GA2 => H+ + UDP(3-) + gibberellin A1(1-)  (Golgi apparatus)
   Genes: B3GALT4

23. CMP-N-acetylneuraminate-beta-galactosamide-alpha-2,3-sialyltransferase, Golgi apparatus
   gibberellin A1(1-) + CMP-N-acetyl-beta-neuraminate(2-) => CMP(2-) + alpha-Neu5Ac-(2->3)-beta-D-Gal-(1->3)-beta-D-GalNAc-(1->4)-beta-D-Gal-(1->4)-beta-D-Glc-(1<->1')-Cer  (Golgi apparatus)
   Genes: ST3GAL2
   Evidence: PMID 9266697

24. Alpha-N-acetylgalactosaminide alpha-2,6-sialyltransferase 3
   CMP-N-acetyl-beta-neuraminate(2-) + alpha-Neu5Ac-(2->3)-beta-D-Gal-(1->3)-beta-D-GalNAc-(1->4)-beta-D-Gal-(1->4)-beta-D-Glc-(1<->1')-Cer => CMP(2-) + alpha-N-acetylneuraminosyl-(2->3)-beta-D-galactosyl-(1->3)-N-acetyl-beta-D-galactosaminyl-(1->4)-[alpha-N-acetylneuraminosyl-(2->3)]-beta-D-galactosyl-(1->4)-beta-D-glucosyl-(1<->1')-N-acylsphingosine  (Golgi apparatus)
   Genes: ST6GALNAC5 or ST6GALNAC3 or ST6GALNAC6

25. Alpha-N-acetylgalactosaminide alpha-2,6-sialyltransferase 2, EC 2.4.99.7
   CMP-N-acetyl-beta-neuraminate(2-) + alpha-N-acetylneuraminosyl-(2->3)-beta-D-galactosyl-(1->3)-N-acetyl-beta-D-galactosaminyl-(1->4)-[alpha-N-acetylneuraminosyl-(2->3)]-beta-D-galactosyl-(1->4)-beta-D-glucosyl-(1<->1')-N-acylsphingosine => 3 H+ + CMP(2-) + GT1aalpha  (Golgi apparatus)
   Genes: ST6GALNAC2

26. Alpha-N-acetylgalactosaminide alpha-2,6-sialyltransferase 2, EC 2.4.99.7
   CMP-N-acetyl-beta-neuraminate(2-) + GT1aalpha => H+ + CMP(2-) + GQ1balpha  (Golgi apparatus)
   Genes: ST6GALNAC2

27. Beta-galactoside alpha-2,3-sialyltransferase, EC 2.4.99.8
   CMP-N-acetyl-beta-neuraminate(2-) + alpha-N-acetylneuraminosyl-(2->3)-beta-D-galactosyl-(1->3)-N-acetyl-beta-D-galactosaminyl-(1->4)-[alpha-N-acetylneuraminosyl-(2->3)]-beta-D-galactosyl-(1->4)-beta-D-glucosyl-(1<->1')-N-acylsphingosine => CMP(2-) + alpha-Neu5Ac-(2->8)-alpha-Neu5Ac-(2->3)-beta-Gal-(1->3)-beta-GalNAc-(1->4)-[alpha-Neu5Ac-(2->3)]-beta-Gal-(1->4)-beta-Glc-(1<->1')-Cer  (Golgi apparatus)
   Genes: ST8SIA5
   Evidence: PMID 9199191

28. Beta-galactoside alpha-2,3-sialyltransferase, EC 2.4.99.8
   CMP-N-acetyl-beta-neuraminate(2-) + alpha-Neu5Ac-(2->3)-beta-D-Gal-(1->3)-beta-D-GalNAc-(1->4)-beta-D-Gal-(1->4)-beta-D-Glc-(1<->1')-Cer => 2 H+ + CMP(2-) + GD1c  (Golgi apparatus)
   Genes: ST8SIA5
   Evidence: PMID 9199191

29. Alpha-N-acetylgalactosaminide alpha-2,6-sialyltransferase 2, EC 2.4.99.7
   GA2 + CMP-N-acetyl-beta-neuraminate(2-) => H+ + GM2alpha + CMP(2-)  (Golgi apparatus)
   Genes: ST6GALNAC2

30. UDP-GlcNAc:betaGal beta-1,3-N-acetylglucosaminyltransferase 3, Golgi apparatus
   UDP-D-galactose(2-) + GM2alpha => H+ + UDP(3-) + GM1alpha  (Golgi apparatus)
   Genes: B3GNT3

31. Alpha-N-acetylgalactosaminide alpha-2,6-sialyltransferase 2, EC 2.4.99.7
   GM1alpha + CMP-N-acetyl-beta-neuraminate(2-) => H+ + CMP(2-) + GD1beta  (Golgi apparatus)
   Genes: ST6GALNAC2

32. Lactosylceramide alpha-2,3-sialyltransferase, Golgi apparatus, EC 2.4.99.9
   beta-D-galactosyl-(1->4)-beta-D-glucosyl-(1<->1)-N-acylsphingosine + CMP-N-acetyl-beta-neuraminate(2-) => H+ + CMP(2-) + alpha-N-acetylneuraminosyl-(2->3)-beta-D-galactosyl-(1->4)-beta-D-glucosyl-(1<->1')-N-acylsphingosine(1-)  (Golgi apparatus)
   Genes: ST3GAL5
   Evidence: PMID 9822625

33. Beta-1,4 N-acetylgalactosaminyltransferase, EC 2.4.1.92
   UDP-N-acetyl-D-galactosamine(2-) + alpha-N-acetylneuraminosyl-(2->3)-beta-D-galactosyl-(1->4)-beta-D-glucosyl-(1<->1')-N-acylsphingosine(1-) => H+ + UDP(3-) + beta-D-GalNAc-(1->4)-[alpha-Neu5Ac-(2->3)]-beta-D-Gal-(1->4)-beta-D-Glc-(1<->1')-Cer(1-)  (Golgi apparatus)
   Genes: B4GALNT1
   Evidence: PMID 1601877

34. Beta-1,3-galactosyltransferase 4, EC 2.4.1.62
   UDP-D-galactose(2-) + beta-D-GalNAc-(1->4)-[alpha-Neu5Ac-(2->3)]-beta-D-Gal-(1->4)-beta-D-Glc-(1<->1')-Cer(1-) => UDP(3-) + alpha-N-acetylneuraminosyl-(2->3)-[beta-D-galactosyl-(1->3)-N-acetyl-beta-D-galactosaminyl-(1->4)]-beta-D-galactosyl-(1->4)-beta-D-glucosyl-(1<->1')--N-acylsphingosine  (Golgi apparatus)
   Genes: B3GALT4

35. CMP-N-acetylneuraminate-beta-galactosamide-alpha-2,3-sialyltransferase, Golgi apparatus
   alpha-N-acetylneuraminosyl-(2->3)-[beta-D-galactosyl-(1->3)-N-acetyl-beta-D-galactosaminyl-(1->4)]-beta-D-galactosyl-(1->4)-beta-D-glucosyl-(1<->1')--N-acylsphingosine + CMP-N-acetyl-beta-neuraminate(2-) => CMP(2-) + alpha-N-acetylneuraminosyl-(2->3)-beta-D-galactosyl-(1->3)-N-acetyl-beta-D-galactosaminyl-(1->4)-[alpha-N-acetylneuraminosyl-(2->3)]-beta-D-galactosyl-(1->4)-beta-D-glucosyl-(1<->1')-N-acylsphingosine  (Golgi apparatus)
   Genes: ST3GAL2
   Evidence: PMID 9266697

36. Beta-galactoside alpha-2,3-sialyltransferase, EC 2.4.99.8
   CMP-N-acetyl-beta-neuraminate(2-) + alpha-N-acetylneuraminosyl-(2->3)-beta-D-galactosyl-(1->4)-beta-D-glucosyl-(1<->1')-N-acylsphingosine(1-) + H+ => CMP(2-) + alpha-N-acetylneuraminosyl-(2->8)-alpha-N-acetylneuraminosyl-(2->3)-beta-D-galactosyl-(1->4)-beta-D-glucosyl-(1<->1')-ceramide  (Golgi apparatus)
   Genes: ST8SIA1
   Evidence: PMID 9199191

37. Beta-1,4 N-acetylgalactosaminyltransferase, EC 2.4.1.92
   UDP-N-acetyl-D-galactosamine(2-) + alpha-N-acetylneuraminosyl-(2->8)-alpha-N-acetylneuraminosyl-(2->3)-beta-D-galactosyl-(1->4)-beta-D-glucosyl-(1<->1')-ceramide => H+ + UDP(3-) + beta-GalNAc-(1->4)-[alpha-Neu5Ac-(2->8)-alpha-Neu5Ac-(2->3)]-beta-Gal-(1->4)-beta-Glc-(1<->1')-Cer  (Golgi apparatus)
   Genes: B4GALNT1
   Evidence: PMID 1601877

38. Beta-1,3-galactosyltransferase 4, EC 2.4.1.62
   UDP-D-galactose(2-) + beta-GalNAc-(1->4)-[alpha-Neu5Ac-(2->8)-alpha-Neu5Ac-(2->3)]-beta-Gal-(1->4)-beta-Glc-(1<->1')-Cer => 3 H+ + UDP(3-) + GD1b  (Golgi apparatus)
   Genes: B3GALT4

39. CMP-N-acetylneuraminate-beta-galactosamide-alpha-2,3-sialyltransferase, Golgi apparatus, EC 2.4.99.4
   GD1b + CMP-N-acetyl-beta-neuraminate(2-) + 2 H+ => CMP(2-) + alpha-Neu5Ac-(2->3)-beta-Gal-(1->3)-beta-GalNAc-(1->4)-[alpha-Neu5Ac-(2->8)-alpha-Neu5Ac-(2->3)]-beta-Gal-(1->4)-beta-Glc-(1<->1')-Cer  (Golgi apparatus)
   Genes: ST3GAL2
   Evidence: PMID 9266697

40. sialytransferase 7 ((alpha-N-acetylneuraminyl 2,3-betagalactosyl-1,3)-N-acetyl galactosaminide alpha-2,6-sialytransferase) F
   CMP-N-acetyl-beta-neuraminate(2-) + alpha-Neu5Ac-(2->3)-beta-Gal-(1->3)-beta-GalNAc-(1->4)-[alpha-Neu5Ac-(2->8)-alpha-Neu5Ac-(2->3)]-beta-Gal-(1->4)-beta-Glc-(1<->1')-Cer => 4 H+ + CMP(2-) + GQ1balpha  (Golgi apparatus)
   Genes: ST6GALNAC6

41. Beta-galactoside alpha-2,3-sialyltransferase, EC 2.4.99.8
   CMP-N-acetyl-beta-neuraminate(2-) + alpha-Neu5Ac-(2->3)-beta-Gal-(1->3)-beta-GalNAc-(1->4)-[alpha-Neu5Ac-(2->8)-alpha-Neu5Ac-(2->3)]-beta-Gal-(1->4)-beta-Glc-(1<->1')-Cer => 4 H+ + CMP(2-) + GQ1b  (Golgi apparatus)
   Genes: ST8SIA5
   Evidence: PMID 9199191

42. Ganglioside O-acetylation
   acetyl-CoA(4-) + alpha-N-acetylneuraminosyl-(2->8)-alpha-N-acetylneuraminosyl-(2->3)-beta-D-galactosyl-(1->4)-beta-D-glucosyl-(1<->1')-ceramide => coenzyme A(4-) + 9-O-Acetylated GD3 + 2 H+  (Golgi apparatus)
   Genes: SLC33A1
   Note: for humans - seq predicted SLC transporters have been found to have O-acetylation activity on gangliosides NJ

43. Beta-galactoside alpha-2,3-sialyltransferase, EC 2.4.99.8
   CMP-N-acetyl-beta-neuraminate(2-) + alpha-N-acetylneuraminosyl-(2->8)-alpha-N-acetylneuraminosyl-(2->3)-beta-D-galactosyl-(1->4)-beta-D-glucosyl-(1<->1')-ceramide => 3 H+ + CMP(2-) + GT3  (Golgi apparatus)
   Genes: ST8SIA5
   Evidence: PMID 9199191

44. Beta-1,4 N-acetylgalactosaminyltransferase, EC 2.4.1.92
   UDP-N-acetyl-D-galactosamine(2-) + GT3 => H+ + UDP(3-) + GT2  (Golgi apparatus)
   Genes: B4GALNT1
   Evidence: PMID 1601877

45. Beta-1,3-galactosyltransferase 4, EC 2.4.1.62
   UDP-D-galactose(2-) + GT2 => H+ + UDP(3-) + GT1c  (Golgi apparatus)
   Genes: B3GALT4

46. Alpha-N-acetylgalactosaminide alpha-2,6-sialyltransferase 2, EC 2.4.99.7
   GT1c + CMP-N-acetyl-beta-neuraminate(2-) => H+ + CMP(2-) + GQ1c  (Golgi apparatus)
   Genes: ST6GALNAC2

47. Alpha-N-acetylgalactosaminide alpha-2,6-sialyltransferase 2, EC 2.4.99.7
   CMP-N-acetyl-beta-neuraminate(2-) + GQ1c => H+ + CMP(2-) + GP1c  (Golgi apparatus)
   Genes: ST6GALNAC2

48. Beta-galactoside alpha-2,3-sialyltransferase, EC 2.4.99.8
   CMP-N-acetyl-beta-neuraminate(2-) + GQ1c => H+ + CMP(2-) + GP1c alpha  (Golgi apparatus)
   Genes: ST8SIA5
   Evidence: PMID 9199191

49. Ganglioside O-acetylation
   acetyl-CoA(4-) + GT3 => coenzyme A(4-) + 9-O-Acetylated GT3  (Golgi apparatus)
   Genes: SLC33A1
   Note: for humans - seq predicted SLC transporters have been found to have O-acetylation activity on gangliosides NJ

50. Galactosylceramide sulfotransferase, EC 2.8.2.11
   N-acyl-beta-D-galactosylsphingosine + 3'-phosphonato-5'-adenylyl sulfate(4-) => H+ + adenosine 3',5'-bismonophosphate(4-) + sulfatide galactocerebroside  (Golgi apparatus)
   Genes: GAL3ST1
   Evidence: PMID 9030544

51. Galactosylceramide sulfotransferase, EC 2.8.2.11
   Digalactosylceramide + 3'-phosphonato-5'-adenylyl sulfate(4-) => Digalactosylceramidesulfate + adenosine 3',5'-bismonophosphate(4-)  (Golgi apparatus)
   Genes: GAL3ST1
   Evidence: PMID 9030544

52. Ganglioside O-acetylation
   acetyl-CoA(4-) + alpha-N-acetylneuraminosyl-(2->8)-alpha-N-acetylneuraminosyl-(2->3)-beta-D-galactosyl-(1->4)-beta-D-glucosyl-(1<->1')-ceramide => coenzyme A(4-) + 9-O-Acetylated GD3 + 2 H+  (cytoplasm)
   Genes: SLC33A1
   Note: for humans - seq predicted SLC transporters have been found to have O-acetylation activity on gangliosides NJ

53. Ganglioside O-acetylation
   acetyl-CoA(4-) + GT3 => coenzyme A(4-) + 9-O-Acetylated GT3  (cytoplasm)
   Genes: SLC33A1
   Note: for humans - seq predicted SLC transporters have been found to have O-acetylation activity on gangliosides NJ

54. Glucosylceramidase, EC 3.2.1.45
   H2O + D-glucosyl-N-acylsphingosine => D-glucopyranose + N-acylsphingosine  (cytoplasm)
   Genes: GBA1
   Evidence: PMID 15982918

55. Ceramide kinase, EC 2.7.1.138
   ATP(4-) + N-acylsphingosine => ADP(3-) + H+ + N-acylsphingosine 1-phosphate(2-)  (cytoplasm)
   Genes: CERK
   Evidence: PMID 11956206

56. Sphingomyelin synthase (homo sapiens)
   phosphatidylcholine + N-acylsphingosine + H+ => diglyceride + sphingomyelin d18:1(1+)  (cytoplasm)
   Genes: SGMS1
   Evidence: PMID 14685263

57. sphingomyelin deacylase
   H2O + sphingomyelin d18:1(1+) => fatty acid anion + sphingosylphosphocholine acid + H+  (cytoplasm)
   Evidence: PMID 12069827
   Note: limited details on mechanism, localization, etc. See PMID: 12069827 NJ

58. sphingomyelinase
   H2O + sphingosylphosphocholine acid => H+ + choline phosphate(1-) + sphingosine(1+)  (cytoplasm)
   Genes: SMPD2
   Evidence: PMID 9972865, 12069827
   Note: reaction details not determined - elucidated from PMID: 9972865, 12069827 NJ

59. S-Adenosyl-L-methionine:phosphodimethylethanolamine N-methyltransferase Glycerophospholipid metabolism EC:2.1.1.103
   S-adenosyl-L-methionine + N,N-dimethylethanolamine phosphate <=> S-adenosyl-L-homocysteine + choline phosphate(1-)  (cytoplasm)
   Evidence: PMID 2403362

60. S-Adenosyl-L-methionine:methylethanolamine phosphate N-methyltransferase Glycerophospholipid metabolism EC:2.1.1.103
   S-adenosyl-L-methionine + N-methylethanolaminium phosphate(1-) <=> 2 H+ + S-adenosyl-L-homocysteine + N,N-dimethylethanolamine phosphate  (cytoplasm)
   Evidence: PMID 2403362

61. sphingosine kinase 2, EC 2.7.1.91
   ATP(4-) + sphingosine(1+) => ADP(3-) + H+ + sphingosine 1-phosphate(1-)  (cytoplasm)
   Genes: SPHK1 or SPHK2
   Evidence: PMID 10751414

62. sphinganine-1-phosphate palmitaldehyde-lyase Sphingolipid metabolism EC:4.1.2.27
   sphingosine 1-phosphate(1-) => O-phosphonatoethanaminium(1-) + Hexadecenal  (cytoplasm)
   Genes: SGPL1
   Evidence: PMID 11018465, 2061324, 5432798

63. hexadecanal:NADP+ delta2-oxidoreductase EC:1.3.1.27
   H+ + NADPH(4-) + Hexadecenal => NADP(3-) + hexadecanal  (cytoplasm)

64. dihydroceramide desaturase
   NADP(3-) + dihydroceramide => H+ + NADPH(4-) + N-acylsphingosine  (cytoplasm)
   Genes: DEGS1 or DEGS1 or DEGS2
   Evidence: PMID 9188692

65. 3-Dehydrosphinganine reductase, EC 1.1.1.102
   H+ + NADPH(4-) + 3-dehydrosphinganinium(1+) => NADP(3-) + sphinganine(1+)  (cytoplasm)
   Genes: KDSR

66. dihydrosphingosine N-acyltransferase
   sphinganine(1+) + fatty acyl-CoA => 5 H+ + coenzyme A(4-) + dihydroceramide  (cytoplasm)
   Note: CoA transfer not explicitly in rxn (accounted for in Rtotal rxn -> ARTF) NJ

67. dihydroceramide desaturase
   dihydroceramide + FAD => N-acylsphingosine + FADH2(2-)  (cytoplasm)
   Genes: DEGS1 or DEGS1 or DEGS2
   Evidence: PMID 9188692

68. RE2675
   dioxygen + H+ + NADH(2-) + dihydroceramide => 2 H2O + NAD(1-) + N-acylsphingosine  (cytoplasm)
   Evidence: PMID 10722759, 10880336, 11937514, 8449895

69. sphingolipid long chain base kinase (sphinganine), EC 2.7.1.91
   ATP(4-) + sphinganine(1+) => ADP(3-) + H+ + sphinganine 1-phosphate(1-)  (cytoplasm)
   Genes: SPHK1 or SPHK2
   Evidence: PMID 10751414

70. 3-sn-phosphatidate phosphohydrolase Sphingolipid metabolism EC:3.1.3.4
   H2O + sphinganine 1-phosphate(1-) => phosphate + sphinganine(1+)  (cytoplasm)
   Genes: SGPP1 or SGPP2 or PLPP1 or PLPP3 or PLPP2
   Evidence: PMID 7575445

71. galactosidase, alpha, EC 3.2.1.22
   H2O + Digalactosylceramide => N-acyl-beta-D-galactosylsphingosine + D-galactose  (lysosome)
   Genes: GLA
   Evidence: PMID 11775551, 11828341, 15003450, 2836863

72. Beta-galactosidase, EC 3.2.1.23
   H2O + beta-D-galactosyl-(1->4)-beta-D-glucosyl-(1<->1)-N-acylsphingosine => D-galactose + D-glucosyl-N-acylsphingosine  (lysosome)
   Genes: (GALNS and GLB1 and NEU1 and CTSA) or (GLB1 and CTSA)
   Evidence: PMID 11550799, 1755850, 1794986, 1953646, 2111707, 3143362, 39554, 7213753, 7575473, 8985184, 9020182, 9054950

73. Glucosylceramidase, EC 3.2.1.45
   H2O + D-glucosyl-N-acylsphingosine => N-acylsphingosine + D-glucopyranose  (lysosome)
   Genes: GBA1
   Evidence: PMID 11933202, 12667141

74. N-acetylgalactosaminidase, beta-
   H+ + beta GalNAc globoside + UDP(3-) => N-acetyl-beta-D-galactosaminyl-(1->3)-alpha-D-galactosyl-(1->4)-beta-D-galactosyl-(1->4)-beta-D-glucosylceramide + UDP-N-acetyl-D-galactosamine(2-)  (lysosome)
   Note: Beta-galactosidase B - no evidence to support this actually happens yet; added by analogy with alpha-galactosidase B (NAGAIy) NJ

75. N-acetylgalactosaminidase, alpha-, EC 3.2.1.49
   H+ + alpha GalNAc globoside + UDP(3-) => N-acetyl-beta-D-galactosaminyl-(1->3)-alpha-D-galactosyl-(1->4)-beta-D-galactosyl-(1->4)-beta-D-glucosylceramide + UDP-N-acetyl-D-galactosamine(2-)  (lysosome)
   Genes: NAGA
   Evidence: PMID 2174888, 2551294
   Note: Alpha-galactosidase B NJ

76. sphingoid base-phosphate phosphatase (sphinganine 1-phosphatase), endoplasmic reticulum, EC 3.1.3, 3.1.3.-, 3.1.3.4
   H2O + sphinganine 1-phosphate(1-) => phosphate + sphinganine(1+)  (endoplasmic reticulum)
   Genes: SGPP1
   Evidence: PMID 12815058

77. sphingoid base-phosphate phosphatase (sphinganine 1-phosphatase), endoplasmic reticulum, EC 3.1.3.4
   H2O + sphingosine 1-phosphate(1-) => phosphate + sphingosine(1+)  (endoplasmic reticulum)
   Genes: SGPP1
   Evidence: PMID 12815058

78. serine C-palmitoyltransferase, EC 2.3.1.50
   H+ + L-serine + palmitoyl-CoA(4-) => CO2 + 3-dehydrosphinganinium(1+) + coenzyme A(4-)  (cytoplasm)
   Genes: SPTLC1 and SPTLC2 and SPTLC3

79. Sphingosine-1-phosphate lyase 1, EC 4.1.2.27
   sphinganine 1-phosphate(1-) => O-phosphonatoethanaminium(1-) + hexadecanal  (endoplasmic reticulum)
   Genes: SGPL1
   Evidence: PMID 11018465, 14570870

80. Sphingosine-1-phosphate lyase, EC 4.1.2.27
   H2O + sphingosine 1-phosphate(1-) => H+ + O-phosphonatoethanaminium(1-) + palmitate  (endoplasmic reticulum)
   Genes: SGPL1
   Evidence: PMID 11018465, 14570870
   Note: SGPL1 gene as per GeneCards states that hexadecanal is produced - the only way to do this and to maintain charge balance would be to have H2 gas as substrate - remarkably implausible. Due to lack of information to indicate otherwise, added water to breakdown components into ethamp and palmitate NJ

81. sphingomyelin phosphodiesterase 3, neutral membrane (neutral sphingomyelinase II)
   H2O + sphingomyelin d18:1(1+) => 2 H+ + N-acylsphingosine + choline phosphate(1-)  (Golgi apparatus)
   Genes: SMPD3 or ENPP7 or SMPD4

82. sphingomyelin phosphodiesterase 3, neutral membrane (neutral sphingomyelinase II)
   H2O + sphingomyelin d18:1(1+) => 2 H+ + N-acylsphingosine + choline phosphate(1-)  (lysosome)
   Genes: SMPD1 or SMPD3
   Evidence: PMID 10823942

83. Ceramide glucosyltransferase, EC 2.4.1.80
   N-acylsphingosine + UDP-D-glucose(2-) => H+ + D-glucosyl-N-acylsphingosine + UDP(3-)  (endoplasmic reticulum)
   Genes: UGCG
   Evidence: PMID 8643456

Subsystem: Sphingolipid metabolism